A lipid-related gene of Rattus norvegicus (LIPID MAPS Proteome Database).

Cofactor: Name=Ca(2+); Xref=ChEBI:CHEBI:29108; Evidence={ECO:0000250};
Function: Catalyzes the hydrolysis of diacylglycerol (DAG) to 2- arachidonoyl-glycerol (2-AG), the most abundant endocannabinoid in tissues. Required for axonal growth during development and for retrograde synaptic signaling at mature synapses (By similarity). {ECO:0000250}.
Similarity: Belongs to the AB hydrolase superfamily. Lipase family. {ECO:0000305}.
Subcellular Location: Cell membrane {ECO:0000250}; Multi-pass membrane protein {ECO:0000250}.
Tissue Specificity: Expressed in corticostriatal and hippocampal slices. Highly expressed in striatal neurons (at protein level). {ECO:0000269 PubMed:16051747}.
KEGG pathways: Retrograde endocannabinoid signaling
Reactome pathways: Arachidonate production from DAG; Effects of PIP2 hydrolysis; G alpha (q) signalling events; Gastrin-CREB signalling pathway via PKC and MAPK; GPCR downstream signaling; Hemostasis; Platelet activation, signaling and aggregation; Signaling by GPCR; Signal Transduction
GO function: hydrolase activity (IEA); metal ion binding (IEA)
GO process: lipid catabolic process (IEA); transport (IEA)
GO component: integral component of membrane (IEA); plasma membrane (IEA)
Domains: Alpha/Beta hydrolase fold; Fungal lipase-like domain; MetI-like

Name of this entry: Daglb, diacylglycerol lipase, beta (Rattus norvegicus).